Quinoline-3,4-diol (cpd03771) in ModelSEED biochemistry

formula C9H8NO2, charge 1, mass 161.0; SMILES O=C1C(O)=C[NH2+]c2ccccc21; InChIKey BHTNYVRPYQQOMJ-UHFFFAOYSA-O

Synonyms: 3,4-Dihydroxyquinoline; 3,4-dihydroxyquinoline; 3-Hydroxy-1H-quinolin-4-one; 3-hydroxy-1H-quinolin-4-one; 3-hydroxyquinolin-4(1H)-one; quinolin-3,4-diol

KEGG C06330, C11503; MetaCyc 3-HYDROXY-1H-QUINOLIN-4-ONE, QUINOLIN-34-DIOL; ChEBI 16569, 28788

Formed in:
- NADH + O2 + 2 H+ + Quinolin-4-ol => H2O + NAD + Quinoline-3,4-diol (rxn03494, EC 1.14.13.62)
Consumed in:
- O2 + Quinoline-3,4-diol => H+ + CO + Formylanthranilate (rxn03364, EC 1.13.11.47)